Type: chemical
Organism: Homo sapiens

Targets:
- [this chemical] down-regulates the activity of CACNA1C by chemical inhibition. PMID 10072735

Regulator: Isradipine
Identifier: CHEBI:6073